Regulon: NikR regulon
Organism: Klebsiella pneumoniae subsp. pneumoniae MGH 78578
Source: RegPrecise 3
Regulator type: Transcription factor
Regulation mode: repressor
Size: 6 genes in 1 operons
Method: comparative genomics reconstruction; positions are relative to the first gene's start codon
Biological process: Nickel homeostasis
Effector: Nickel ion, (Ni2+)
Regulator family: NikR
Regulator locus tag: KPN_03855
Regulog: NikR - Enterobacteriales

Regulated operons:
Operon nikA-nikB-nikC-nikD-nikE-nikR
  Site: GTATGATGAATCACTAAAATCGTCATAC at -52 (score 8)
  nikA (KPN_03850): nickel ABC transporter, periplasmic nickel-binding protein
  nikB (KPN_03851): nickel transporter permease NikB
  nikC (KPN_03852): nickel transporter permease NikC
  nikD (KPN_03853): nickel transporter ATP-binding protein NikD
  nikE (KPN_03854): nickel transporter ATP-binding protein NikE
  nikR (KPN_03855): nickel responsive regulator
